1-(4-nitro-2-(trifluoromethyl)phenyl)-4-(3-(trifluoromethyl)phenyl)piperazine
Homo sapiens, Comparative Toxicogenomics Database, MeSH C562246

1-(4-nitro-2-(trifluoromethyl)phenyl)-4-(3-(trifluoromethyl)phenyl)piperazine results in increased expression of mRNA:
- ESR1, ESR2 (PMID 21128595)

1-(4-nitro-2-(trifluoromethyl)phenyl)-4-(3-(trifluoromethyl)phenyl)piperazine results in decreased secretion of protein:
- KLK3 (PMID 21128595)
